SynGO synapse annotation of Chrna6
Organism: Rattus norvegicus
Type: Gene Ontology causal activity model
Rationale: Detection of nAchRs subunits in sub synaptic fractions of rodent striatal synaptosomes with Western Blot 22/11/2017 Pim - The authors mention enrichment of AZ, but I allow annotation to the less specific term presynaptic membrane to reflect the dirty nature of the preparation. - Based on the known transmembrane topology of the protein, the "integral component of ... membrane" term was chosen.. Experimental description: The animals used in this work were male Wistar rats (10-14 weeks old) and male C57BL/6 mice (10-12 weeks old) obtained from Charles River (Barcelona, Spain).
Gene products: Chrna6

Annotated activities:
1. activity of Chrna6 [PMID 24607281]
   occurs in: presynaptic membrane (part of striatum) [PMID 24607281]